Participants:
- 4-methylaminobutanal [4-methylammoniobutanal]: CHEBI:190141; formula C5H12NO, charge 1; SMILES C[NH2+]CCCC=O
- 1-methylpyrrolinium: CHEBI:27435; formula C5H10N, charge 1; SMILES C[N+]1=CCCC1
- H2O [water]: CHEBI:15377; formula H2O, charge 0; SMILES O
Reaction SMILES (left to right): C[NH2+]CCCC=O>>C[N+]1=CCCC1.[H]O[H]
Status: approved, chemically balanced.

Literature: PMID:17174363, PMID:17283012, PMID:31492848

These participants make up RHEA:85351: 4-methylaminobutanal = 1-methylpyrrolinium + H2O
Cross-references: MetaCyc RXN-8246; KEGG R05335
Comment: This reaction can occur spontaneously.
